MNXR118720: glutathione--cystine transhydrogenase

Reaction: glutathione disulfide (MNXM1371191) + 2 D-cysteine (MNXM2112) = D-cystine (MNXM17062) + 2 glutathione (MNXM490899)
Mass and charge balanced.
Compounds:
- glutathione disulfide (MNXM1371191; chebi:58297), C20H30N6O12S2, charge -2, SMILES [NH3+][C@@H](CCC(=O)N[C@@H](CSSC[C@H](NC(=O)CC[C@H]([NH3+])C(=O)[O-])C(=O)NCC(=O)[O-])C(=O)NCC(=O)[O-])C(=O)[O-]
- D-cysteine (MNXM2112; chebi:35236), C3H7NO2S, charge 0, SMILES [NH3+][C@H](CS)C(=O)[O-]
- D-cystine (MNXM17062; chebi:35494), C6H12N2O4S2, charge 0, SMILES N[C@H](CSSC[C@@H](N)C(=O)O)C(=O)O
- glutathione (MNXM490899; chebi:57925), C10H16N3O6S, charge -1, SMILES [NH3+][C@@H](CCC(=O)N[C@@H](CS)C(=O)NCC(=O)[O-])C(=O)[O-]
EC numbers: 1.8.4.4 (glutathione--cystine transhydrogenase)

The same reaction in each source database:
- MetaCyc RXN-14497: D-cystine + 2 glutathione => glutathione disulfide + 2 D-cysteine
